ASS1P12 (Homo sapiens): relations recorded in Comparative Toxicogenomics Database

ASS1P12 is affected by acrylamide [PMID 32763439]; aristolochic acid A [PMID 33212167].